PyrR regulon
Corynebacterium kroppenstedtii DSM 44385, RegPrecise 3

Biological process: Pyrimidine metabolism
Effector: PyrR
Regulator family: RF00515
Regulog: PyrR - Corynebacteriaceae
Regulator type: RNA regulatory element
Size: 6 genes in 1 operons
Method: comparative genomics reconstruction; positions are relative to the first gene's start codon

Regulated operons:
- pyrR-pyrB-pyrC-carA-carB-pyrF. Element: GACATCCTTTAACGG... at -46 (score 18.6). Genes: pyrR (ckrop_0993): Uracil phosphoribosyltransferase (EC 2.4.2.9) / Pyrimidine operon regulatory protein PyrR; pyrB (ckrop_3001): Aspartate carbamoyltransferase (EC 2.1.3.2); pyrC (ckrop_0992): Dihydroorotase (EC 3.5.2.3); carA (ckrop_0991): Carbamoyl-phosphate synthase small chain (EC 6.3.5.5); carB (ckrop_0990): Carbamoyl-phosphate synthase large chain (EC 6.3.5.5); pyrF (ckrop_0989): Orotidine 5'-phosphate decarboxylase (EC 4.1.1.23).
